sesquiterpenoid phytoalexins biosynthesis (MetaCyc pathway; reactions matched in BKMS-react)

- vetispiradiene synthase (EC 4.2.3.21): (2E,6E)-farnesyl diphosphate = vetispiradiene + diphosphate
   note: natural substrates
   ids: KEGG R06523; MetaCyc RXN-4823; BRENDA BR48352
- no enzyme assigned: solavetivol + reduced [NADPH-hemoprotein reductase] + dioxygen = solavetivone + oxidized [NADPH-hemoprotein reductase] + H2O
   note: A heme-thiolate protein (P-450). The enzyme from the plant |FRAME: TAX-35626| also hydroxylates valencene at C-2 to give the α-hydroxy compound, nootkatol, and this is converted into nootkatone. 5-Epiaristolochene and epieremophilene are hydroxylated at C-2 to give a 2β-hydroxy derivative which is not further oxidized.; natural substrates, generic, protein
   ids: MetaCyc RXN-11907
- no enzyme assigned: (-)-vetispiradiene + reduced [NADPH-hemoprotein reductase] + dioxygen = solavetivol + oxidized [NADPH-hemoprotein reductase] + H2O
   note: A heme-thiolate protein (P-450). The enzyme from the plant |FRAME: TAX-35626| also hydroxylates valencene at C-2 to give the α-hydroxy compound, nootkatol, and this is converted into nootkatone. 5-Epiaristolochene and epieremophilene are hydroxylated at C-2 to give a 2β-hydroxy derivative which is not further oxidized.; natural substrates, generic, protein
   ids: MetaCyc RXN-4842
-  (EC 1.14.99): solavetivone + reduced two electron carrier + dioxygen = 15-hydroxysolavetivone + oxidized electron carrier + H2O
   note: natural substrates, generic
   ids: MetaCyc RXN-12828
-  (EC 1.14.99): lubimin + dioxygen + reduced two electron carrier = 3-hydroxylubimin + H2O + oxidized electron carrier
   note: natural substrates, generic
   ids: MetaCyc RXN-4845
- no enzyme assigned: lubimin + oxidized electron carrier = 2-dehydrolubimin + reduced two electron carrier
   note: natural substrates, generic
   ids: MetaCyc RXN-4844
- no enzyme assigned: 3-hydroxy-15-dihydrolubimin + oxidized electron carrier = 3-hydroxylubimin + reduced two electron carrier
   note: natural substrates, generic
   ids: MetaCyc RXN-4848
- no enzyme assigned: 15-hydroxysolavetivone = 2-dehydrolubimin
   note: natural substrates
   ids: MetaCyc RXN-4843
- no enzyme assigned: 3-hydroxylubimin = rishitin
   note: The reaction is not balanced. It appears in this unbalanced form in the original literature |CITS: [Whitehead90]|; natural substrates
   ids: MetaCyc RXN-4846
Gene names in square brackets are Swiss-Prot proteins with that EC number.